sulfite oxidation V (SoeABC)

Organisms with evidence: Allochromatium vinosum
Source: MetaCyc

Steps:
1. sulfite + a menaquinone + H2O => sulfate + a menaquinol (EC 1.8.5.6; RXN-15349)
   enzyme: sulfite dehydrogenase [Allochromatium vinosum], encoded by soeC (Alvin_2489) + soeB (Alvin_2490) + soeA (Alvin_2491)

Genes (3): soeC, soeB, soeA

Identifier: PWY-7457
Pathway class: Chemoautotrophic Energy Metabolism; Sulfite Oxidation
Expected taxonomic range: Chlorobi; Betaproteobacteria; Alphaproteobacteria; Gammaproteobacteria
